Chorismate biosynthesis in Chlorobium chlorochromatii (strain CaD3)

Class: Metabolic intermediate biosynthesis

Sub-pathway: chorismate from D-erythrose 4-phosphate and phosphoenolpyruvate
Step 2 of 7: 3-dehydroquinate synthase, gene aroB (Cag_1219), UniProt Q3AR94, EC 4.2.3.4
  7-phospho-2-dehydro-3-deoxy-D-arabino-heptonate = 3-dehydroquinate + phosphate [RHEA:21968]
  Cofactors: Co(2+), Zn(2+), NAD(+)
  Location: Cytoplasm
  Evidence for the pathway: by sequence model
Step 4 of 7: Shikimate dehydrogenase (NADP(+)), gene aroE (Cag_1345), UniProt Q3AQX0, EC 1.1.1.25
  shikimate + NADP(+) = 3-dehydroshikimate + NADPH + H(+) [RHEA:17737]
  Evidence for the pathway: by sequence model
Step 5 of 7: Shikimate kinase, gene aroK (Cag_1220), UniProt Q3AR93, EC 2.7.1.71
  shikimate + ATP = 3-phosphoshikimate + ADP + H(+) [RHEA:13121]
  Cofactors: Mg(2+)
  Location: Cytoplasm
  Evidence for the pathway: by sequence model
Step 6 of 7: 3-phosphoshikimate 1-carboxyvinyltransferase, gene aroA (Cag_1631), UniProt Q3AQ41, EC 2.5.1.19
  3-phosphoshikimate + phosphoenolpyruvate => 5-O-(1-carboxyvinyl)-3-phosphoshikimate + phosphate [RHEA:21256]
  Location: Cytoplasm
  Function: Catalyzes the transfer of the enolpyruvyl moiety of phosphoenolpyruvate (PEP) to the 5-hydroxyl of shikimate-3-phosphate (S3P) to produce enolpyruvyl shikimate-3-phosphate and inorganic phosphate.
  Evidence for the pathway: by sequence model
Step 7 of 7: Chorismate synthase, gene aroC (Cag_1519), UniProt Q3AQF1, EC 4.2.3.5
  5-O-(1-carboxyvinyl)-3-phosphoshikimate = chorismate + phosphate [RHEA:21020]
  Cofactors: FMNH2
  Evidence for the pathway: by sequence model
